# 3 beta-hydroxysteroid dehydrogenase/Delta 5-->4-isomerase (gene HSD3B, UniProt P14893, BMDBP01022, locus 3q12)

Organism: Bos taurus
Type: enzyme
EC: 1.1.1.145, 5.3.3.1
General function: Cell wall/membrane/envelope biogenesis
Specific function: 3-beta-HSD is a bifunctional enzyme, that catalyzes the oxidative conversion of Delta(5)-ene-3-beta-hydroxy steroid, and the oxidative conversion of ketosteroids. The 3-beta-HSD enzymatic system plays a crucial role in the biosynthesis of all classes of hormonal steroids.

## Reactions
3 beta,7 alpha-Dihydroxy-5-cholestenoate + NAD => 7 alpha-Hydroxy-3-oxo-4-cholestenoate + NADH
7-a,27-dihydroxycholesterol + NADP => 7 alpha,26-Dihydroxy-4-cholesten-3-one + NADPH

## Associated metabolites
NAD; NADH

## Pathways
Lipid metabolism; Steroid Biosynthesis (SMP0087233)